tirucalla-7,24-dien-3beta-ol + 2 reduced [NADPH--hemoprotein reductase] + 2 O2 = dihydroniloticin + 2 oxidized [NADPH--hemoprotein reductase] + 2 H2O + 2 H(+)
Rhea reaction RHEA:80279

Participants:
- tirucalla-7,24-dien-3beta-ol [tirucalla-7,24-dien-3β-ol]: CHEBI:63468; formula C30H50O, charge 0; SMILES CC(C)=CCC[C@H](C)[C@@H]1CC[C@]2(C)C3=CC[C@H]4C(C)(C)[C@@H](O)CC[C@]4(C)[C@H]3CC[C@@]12C
- 2 x reduced [NADPH--hemoprotein reductase]: GENERIC:11964; reactive part FMNH2 (CHEBI:57618)
- 2 x O2 [dioxygen]: CHEBI:15379; formula O2, charge 0; SMILES O=O
- dihydroniloticin: CHEBI:231450; formula C30H50O3, charge 0; SMILES C[C@@H](C[C@@H](O)[C@@H]1OC1(C)C)[C@@H]1CC[C@]2(C)C3=CC[C@H]4C(C)(C)[C@@H](O)CC[C@]4(C)[C@H]3CC[C@@]12C
- 2 x oxidized [NADPH--hemoprotein reductase]: GENERIC:11965; reactive part FMN (CHEBI:58210)
- 2 x H2O [water]: CHEBI:15377; formula H2O, charge 0; SMILES O
- 2 x H(+) [hydron]: CHEBI:15378; formula H, charge 1; SMILES [H+]
Reaction SMILES (left to right): [H][C@]12CC[C@@]3(C)[C@]([H])([C@@H](C)CCC=C(C)C)CC[C@]3(C)/C1=C/C[C@@]1([H])C(C)(C)[C@@H](O)CC[C@]21C.CC1=C(C)C=C2C(=C1)NC1=C(NC(=O)NC1=O)N2C[C@H](O)[C@H](O)[C@H](O)COP(=O)([O-])[O-].CC1=C(C)C=C2C(=C1)NC1=C(NC(=O)NC1=O)N2C[C@H](O)[C@H](O)[C@H](O)COP(=O)([O-])[O-].O=O.O=O>>[H][C@]12CC[C@@]3(C)[C@]([H])([C@@H](C)C[C@@H](O)[C@@H]4OC4(C)C)CC[C@]3(C)C1=CC[C@@]1([H])C(C)(C)[C@@H](O)CC[C@]21C.CC1=C(C)C=C2C(=C1)/N=C1/C(=O)[N-]C(=O)N=C1N2C[C@H](O)[C@H](O)[C@H](O)COP(=O)([O-])[O-].CC1=C(C)C=C2C(=C1)/N=C1/C(=O)[N-]C(=O)N=C1N2C[C@H](O)[C@H](O)[C@H](O)COP(=O)([O-])[O-].[H]O[H].[H]O[H].[H+].[H+]
Status: approved, chemically balanced.

Enzymes curated in Swiss-Prot (4 proteins, 4 organisms):
- Ailanthus altissima (Tree-of-heaven) (Toxicodendron altissimum): CYP71CD4, Dihydroniloticin synthase CYP71CD4 (P0DXI3; physiological direction left-to-right; experimental; PMID:36082289)
- Citrus sinensis (Sweet orange) (Citrus aurantium var. sinensis): CYP71CD1, Dihydroniloticin synthase CYP71CD1 (A0A067GFT7; physiological direction left-to-right; experimental; PMID:31371503)
- Melia azedarach (Chinaberry tree): CYP71CD2, Dihydroniloticin synthase CYP71CD2 (A0A5B8NBK9; physiological direction left-to-right; experimental; PMID:31371503)
- Azadirachta indica (Neem tree) (Melia azadirachta): CYP71CD2, Dihydroniloticin synthase CYP71CD2 (A0A5B8ND26; physiological direction left-to-right; by similarity)

Literature: PMID:31371503, PMID:36082289
